Pathway: Secondary metabolite biosynthesis
Organism: Coprinopsis cinerea (strain Okayama-7 / 130 / ATCC MYA-4618 / FGSC 9003) (Inky cap fungus) (Hormographiella aspergillata)

Class: Secondary metabolite biosynthesis

Member: Cytochrome P450 monooxygenase COX1, gene COX1, UniProt A8NCK4, EC 1.-.-.-
  Cofactors: heme
  Location: Membrane; Single-pass membrane protein
  Function: Cytochrome P450 monooxygenase; part of the gene cluster that mediates the biosynthesis of alpha-cuprenene and oxidized derivatives (PubMed:19400802). The alpha-cuprenene synthase COP6 is the only sesquiterpene synthase identified in C.cinereus that appears to be part of a biosynthetic gene cluster and is highly specific since it catalyzes the cyclization of (2E,6E)-farnesyl diphosphate into only one product, alpha-cuprenene (PubMed:19400802, PubMed:20419721). The cytochrome P450 monooxygenase COX2 then oxidizes the cyclohexadiene ring of alpha-cuprenene at positions 1 and 4, yielding first alpha-cuparene, followed by alpha-cuparophenol and a further yet unidentified compound resulting from one additional oxidation step (PubMed:19400802). The cytochrome P450 monooxygenase COX1 then likely catalyzes the oxidation at position 9 of the pentane ring of alpha-cuprenene to give the corresponding hydroxy or ketone derivatives (PubMed:19400802).
  Evidence for the pathway: experimental (PMID:19400802)
Member: Cytochrome P450 monooxygenase COX2, gene COX2, UniProt A8NCK6, EC 1.-.-.-
  Cofactors: heme
  Location: Membrane; Single-pass membrane protein
  Function: Cytochrome P450 monooxygenase; part of the gene cluster that mediates the biosynthesis of alpha-cuprenene and oxidized derivatives (PubMed:19400802). The alpha-cuprenene synthase COP6 is the only sesquiterpene synthase identified in C.cinereus that appears to be part of a biosynthetic gene cluster and is highly specific since it catalyzes the cyclization of (2E,6E)-farnesyl diphosphate into only one product, alpha-cuprenene (PubMed:19400802, PubMed:20419721). The cytochrome P450 monooxygenase COX2 then oxidizes the cyclohexadiene ring of alpha-cuprenene at positions 1 and 4, yielding first alpha-cuparene, followed by alpha-cuparophenol and a further yet unidentified compound resulting from one additional oxidation step (PubMed:19400802). The cytochrome P450 monooxygenase COX1 then likely catalyzes the oxidation at position 9 of the pentane ring of alpha-cuprenene to give the corresponding hydroxy or ketone derivatives (PubMed:19400802).
  Evidence for the pathway: experimental (PMID:19400802)
